# SCN10A
Organism: Homo sapiens
Protein name: Sodium channel protein type 10 subunit alpha

Ligands in cell-cell communication lists:
CALM1 (Calmodulin-1): listed by CellTalkDB, LIANA consensus, LRdb, OmniPath ligrecextra, iTALK; PMID 32196115
CALM3 (Calmodulin-3): listed by CellTalkDB, LIANA consensus, LRdb, OmniPath ligrecextra, iTALK; PMID 32196115
CALM2 (Calmodulin-2): listed by CellTalkDB, LRdb, OmniPath ligrecextra, iTALK; PMID 32196115
Chloroprocaine: listed by MetaLinksDB; metabolite inhibition; score 800
Cocaine: listed by MetaLinksDB; metabolite inhibition; score 800
Dibucaine: listed by MetaLinksDB; metabolite inhibition; score 800
Dyclonine: listed by MetaLinksDB; metabolite inhibition; score 800
FGF11 (Fibroblast growth factor 11): listed by NicheNet v2
FGF12 (Fibroblast growth factor 12): listed by NicheNet v2
FGF13 (Fibroblast growth factor 13): listed by NicheNet v2
FGF14 (Fibroblast growth factor 14): listed by NicheNet v2
Hexylcaine: listed by MetaLinksDB; metabolite inhibition; score 800
Levobupivacaine: listed by MetaLinksDB; metabolite inhibition; score 815
Lidocaine: listed by MetaLinksDB; metabolite inhibition; score 838
Mepivacaine: listed by MetaLinksDB; metabolite inhibition; score 818
Orphenadrine: listed by MetaLinksDB; metabolite inhibition; score 800
Oxybuprocaine: listed by MetaLinksDB; metabolite inhibition; score 800
Phenytoin: listed by MetaLinksDB; metabolite inhibition; score 816
Procaine: listed by MetaLinksDB; metabolite inhibition; score 817
Proparacaine: listed by MetaLinksDB; metabolite inhibition; score 800
Valproic acid: listed by MetaLinksDB; metabolite inhibition; score 800